Organism: Homo sapiens

Regulation collected from pathway and interaction resources:
AR (Androgen receptor) regulates transcription of [this gene product] [HTRIdb; PMID 20610535]
FOXP3 (Forkhead box protein P3) regulates transcription of [this gene product] [HTRIdb; PMID 20554955]

Intercellular roles and location: intracellular, transmembrane, transmembrane predicted

Target: HS3ST3B1
Identifier: Q9Y662
Protein name: Heparan sulfate glucosamine 3-O-sulfotransferase 3B1